Pathway figure: Infection with Mycobacterium tuberculosis induces the Warburg effect in mouse lungs
Paper: Infection with Mycobacterium tuberculosis induces the Warburg effect in mouse lungs. Lanbo Shi, et al. Sci Rep. 2015;5:18176. PMC4674750, F3
Possible Homo sapiens genes, matched automatically to the figure's text: HK2, PGD, PFKFB3, FBP1, PFKP, F2, GAPDH, TP63, PGK1, ENO1, LDHA, PDC

Caption: Schematic presentation of the changes of key enzymes/proteins in central metabolism leading to enhanced carbon flux to glycolysis and subsequent pH regulation in immune cells. Green: upregulated; and red: downregulated. Green arrows: stimulation; and red blocked lines: inhibition. Abbreviations: PPP: pentose phosphate pathway; ETC: electron transport chain; and TCA: tricarboxylic acid cycle. Enzymes or transporters: GLUT1, 3, 6: facilitative glucose transporter member 1, 3, and 6, respectively; HK2-3: hexokinase 2 and 3, respectively; PFKP: phosphofructokinase 1, platelet isozyme; PFKFB3: 6-phosphofructo-2-kinase/fructose-2,6-bisphosphatase 3; FBP1: fructose bisphosphatase 1; GAPDH: glyceraldehyde phosphate dehydrogenase; PGK-1: phosphoglycerate kinase 1; ENO1: enolase 1; LDHA: lactate dehydrogenase A; MCT4: monocarboxylate transporter member 4; ATP6a3: ATPase, H+ transporting, V0 protein a3; PDC: pyruvate dehydrogenase complex; GPI1: glucose phosphate isomerase 1; G6PDX: glucose-6-phosphate dehydrogenase X-linked; and PGD: phosphogluconate dehydrogenase. Metabolites: G-6-P: glucose-6-phosphate; F-6-P: fructose-6-phosphate; F-1,6-BP: fructose-1,6-bisphosphate; DHAP: dihydroxyacetone phosphate; F-2,6-BP: fructose-2,6-bisphosphate; G-3-P: glyceraldehyde-3-phosphate; 1,3-bisPG: 1,3-bisphosphoglycerate; 3-PG: 3-phosphoglycerate; 2-PG: 2-phosphoglycerate; PEP: phosphoenolpyruvate; and 6-PGδL: 6-Phosphonoglucono-D-lactone.
